MNXR206435: reaction in the MetaNetX namespace

Reaction: Propranolol glucuronide [side 1] = Propranolol glucuronide [side 2]
Mass and charge balanced. Transport between compartments.
Compounds:
- Propranolol glucuronide (MNXM1375529; chebi:186175), C22H29NO8, charge 0, SMILES CC(C)NCC(COC1=CC=CC2=C1C=CC=C2)O[C@@H]1O[C@H](C(=O)O)[C@@H](O)[C@H](O)[C@H]1O

The same reaction in each source database:
- VMH PROPL_GLCt: Propranolol Glucuronide [extracellular] => Propranolol Glucuronide [cytosol]
- VMH PROPL_GLCtex: Propranolol Glucuronide [extracellular] => Propranolol Glucuronide [periplasm]
